folate biosynthesis II

Organism: Saccharomyces cerevisiae S288C
Source: YeastPathways SGD 22.5

Reaction steps:
1. GTP + H2O => H+ + formate + 7,8-dihydroneopterin 3'-triphosphate (EC 3.5.4.16; GTP-CYCLOHYDRO-I-RXN)
   enzyme: GTP-cyclohydrolase I, encoded by FOL2 (YGR267C)
2. 7,8-dihydroneopterin 3'-triphosphate + H2O => H+ + 7,8-dihydroneopterin 3'-phosphate + diphosphate (EC 3.6.1.67; H2NEOPTERINP3PYROPHOSPHOHYDRO-RXN)
   no enzyme is linked to this step in the database
3. 7,8-dihydroneopterin 3'-phosphate + H2O => 7,8-dihydroneopterin + phosphate (EC 3.6.1; DIHYDRONEOPTERIN-MONO-P-DEPHOS-RXN)
   no enzyme is linked to this step in the database
4. 7,8-dihydroneopterin => glycolaldehyde + 6-(hydroxymethyl)-7,8-dihydropterin (EC 4.1.2.25; H2NEOPTERINALDOL-RXN)
   enzyme: dihydroneopterin aldolase, encoded by FOL1 (YNL256W)
5. 6-(hydroxymethyl)-7,8-dihydropterin + ATP => H+ + (7,8-dihydropterin-6-yl)methyl diphosphate + AMP (EC 2.7.6.3; H2PTERIDINEPYROPHOSPHOKIN-RXN)
   enzyme: 2-amino-4-hydroxy-6-hydroxymethyldihydropteridine pyrophosphokinase, encoded by FOL1 (YNL256W)
6. L-glutamine + chorismate => 4-amino-4-deoxychorismate + L-glutamate (EC 2.6.1.85; PABASYN-RXN)
   enzyme: aminodeoxychorismate synthase, encoded by ABZ1 (YNR033W)
7. 4-amino-4-deoxychorismate => H+ + 4-aminobenzoate + pyruvate (EC 4.1.3.38; ADCLY-RXN)
   enzyme: aminodeoxychorismate lyase, encoded by ABZ2 (YMR289W)
8. 4-aminobenzoate + (7,8-dihydropterin-6-yl)methyl diphosphate => 7,8-dihydropteroate + diphosphate (EC 2.5.1.15; H2PTEROATESYNTH-RXN)
   enzyme: dihydro-6-hydroxymethylpterin pyrophosphokinase, encoded by FOL1 (YNL256W)
   follows step 5
9. L-glutamate + 7,8-dihydropteroate + ATP => H+ + 7,8-dihydrofolate monoglutamate + phosphate + ADP (EC 6.3.2.12; DIHYDROFOLATESYNTH-RXN)
   enzyme: dihydrofolate synthase, encoded by FOL3 (YMR113W)
10. a 7,8-dihydrofolate + NADPH + H+ => a tetrahydrofolate + NADP+ (EC 1.5.1.3; DIHYDROFOLATEREDUCT-RXN)
   enzyme: dihydrofolate reductase, encoded by DFR1 (YOR236W)

Genes (6): FOL2, FOL1, ABZ1, ABZ2, FOL3, DFR1

Identifier: PWY3O-45
Synonyms: folsyn; tetrahydrofolate biosynthesis; folic acid biosynthesis
Pathway class: Folate Biosynthesis
Linked pathways: 7,8-dihydrofolate monoglutamate -> folate polyglutamylation -> folate interconversions; 5-methyltetrahydropteroyl mono-L-glutamate -> folate polyglutamylation -> methionine biosynthesis; 5,10-methylenetetrahydropteroyl mono-L-glutamate -> folate polyglutamylation -> de novo biosynthesis of pyrimidine deoxyribonucleotides; tetrahydropteroyl mono-L-glutamate -> folate interconversions -> folate polyglutamylation; chorismate -> chorismate biosynthesis; 10-formyl-tetrahydrofolate mono-L-glutamate -> folate polyglutamylation -> de novo biosynthesis of purine nucleotides
References: PMID 8852837, 10871621, 2836393, 1916088

Summary:
reference for curation: (1) Cherest, H., et al J Biol Chem (2000) 275:14056-14063. (2) [for FOL2] Mancini, R., et al. Biochem Biophys Res Commun (1999) 255:521-527. (3) [sequence similarity for EC:2.7.6.3] Sen-Gupta, M, et al. Yeast (1997) 13:849-860. (4) Bayly, A.M. and I.G. Macreadie. FEMS Microbiol Lett (2002) 213:189-192. (5) [for EC:2.5.1.15] Bayly, A.M., et al. FEMS Microbiol Lett (2001) 204:387-390. (6) [for ABZ1] Castelli, L.A., et al. FEMS Microbiol Lett (2001) 199:181-184.
